delta-9 fatty acid desaturase, DesA delta-9 fatty acid desaturase, DesA (desA, PA0286); also called desA

Organism: Pseudomonas aeruginosa PAO1
Location: Cytoplasmic Membrane
General function: lipid metabolic process, transposition, DNA-mediated
Specific function: DNA binding, transposase activity

Reactions:
Donor-H2 + Oxygen => Acceptor + Water

Gene Ontology:
Function: DNA binding; transposase activity
Process: lipid metabolic process; transposition, DNA-mediated